MetaCyc pathway: pyruvate fermentation to acetate I

4 reactions in ModelSEED biochemistry, ordered through shared intermediates.

1. rxn00225 | ATP:acetate phosphotransferase | ATP + Acetate <=> ADP + Acetylphosphate | EC 2.7.2.1, 2.7.2.15; dG'0 3.2 +/- 0.4 kcal/mol (openTECR)
2. rxn00173 | acetyl-CoA:phosphate acetyltransferase | Phosphate + Acetyl-CoA <=> CoA + Acetylphosphate | EC 2.3.1.8; dG'0 2.9 +/- 0.2 kcal/mol (openTECR)
3. rxn20651 | pyruvate oxidoreductase | CoA + Pyruvate + Oxidized-ferredoxins <=> CO2 + Acetyl-CoA + H+ + Reduced-ferredoxins | EC 1.2.7.1
4. rxn45876 | unnamed reaction | CoA + Pyruvate + 2 Oxidized-ferredoxins <=> CO2 + Acetyl-CoA + H+ + 2 Reduced-ferredoxins

Classes: pyruvate fermentation to lactate; Pyruvate Fermentation to Acetate; Fermentation to Propanoate; Fermentation to Butanoate; Fermentation to Lactate; Pyruvate Fermentation to Ehanol; Fermentation to Acetate; Purine Nucleotide Degradation; Fermentation of Pyruvate; Fermentation to Short-Chain Fatty Acids; Fermentation to Alcohols; Nucleoside and Nucleotide Degradation; ; Carboxylate Degradation; Proteinogenic Amino Acid Degradation; Amino Acid Degradation; Generation of Precursor Metabolite and Energy; Degradation/Utilization/Assimilation

Contained in: pyruvate fermentation to acetate and lactate II; superpathway of Clostridium acetobutylicum acidogenic fermentation; superpathway of fermentation (Chlamydomonas reinhardtii); L-alanine fermentation to propanoate and acetate; superpathway of Clostridium acetobutylicum acidogenic and solventogenic fermentation; purine nucleobases degradation II (anaerobic)

Contains: acetate and ATP formation from acetyl-CoA I